Candidate Homo sapiens genes, from OCR of the figure and alias matching: LIFR, MYC, MAPK12, FZD1, INHBE, ID3, FZD4, KRAS, MAPK11

Caption: Gene network interaction of cancer stem cell signaling pathway in (A) LNCaP cells and (B) C4-2B cells with and without enzalutamide treatment. Red color indicates upregulated genes, blue indicates downregulated genes.
Paper: Androgen Deprivation Induces Transcriptional Reprogramming in Prostate Cancer Cells to Develop Stem Cell-Like Characteristics. Shiv Verma, et al. Int J Mol Sci. 2020 Dec;21(24):9568. PMC7765584, F4
Pathway figure: Gene network interaction of cancer stem cell signaling pathway in (A) LNCaP cells and (B) C4-2B cells with and without enzalutamide treatment
